(R)-pantothenate biosynthesis in Wolinella succinogenes (strain ATCC 29543 / DSM 1740 / CCUG 13145 / JCM 31913 / LMG 7466 / NCTC 11488 / FDC 602W) (Vibrio succinogenes)

Class: Cofactor biosynthesis

Sub-pathway: (R)-pantoate from 3-methyl-2-oxobutanoate
Step 1 of 2: 3-methyl-2-oxobutanoate hydroxymethyltransferase, gene panB (WS1826), UniProt Q7M878, EC 2.1.2.11
  (6R)-5,10-methylene-5,6,7,8-tetrahydrofolate + 3-methyl-2-oxobutanoate + H2O = 2-dehydropantoate + (6S)-5,6,7,8-tetrahydrofolate [RHEA:11824]
  Cofactors: Mg(2+)
  Location: Cytoplasm
  Evidence for the pathway: by sequence model

Sub-pathway: beta-alanine from L-aspartate
Step 1 of 1: Aspartate 1-decarboxylase, gene panD (WS1682), UniProt O34246, EC 4.1.1.11
  L-aspartate + H(+) = beta-alanine + CO2 [RHEA:19497]
  Cofactors: pyruvate
  Location: Cytoplasm
  Evidence for the pathway: by sequence model

Sub-pathway: (R)-pantothenate from (R)-pantoate and beta-alanine
Step 1 of 1: Pantothenate synthetase, gene panC (WS0112), UniProt Q7MAP3, EC 6.3.2.1
  (R)-pantoate + beta-alanine + ATP = (R)-pantothenate + AMP + diphosphate + H(+) [RHEA:10912]
  Location: Cytoplasm
  Evidence for the pathway: by sequence model
